Pathway figure: Novel Insight Into the Fate of Cardiomyocytes in Ischemia-Reperfusion Injury: From Iron Metabolism to Ferroptosis
Paper: A Novel Insight Into the Fate of Cardiomyocytes in Ischemia-Reperfusion Injury: From Iron Metabolism to Ferroptosis. Jing-yan Li, et al. Front Cell Dev Biol. 2021;9:799499. PMC8675329, F3
Text mining of the figure suggests these Homo sapiens genes: ARF4, NCOA4, SLC7A11, SLC3A2, BECN1, KEAP1, CHAC1, EIF2A, TH, ATF4

Caption: Ferroptosis-related signaling pathway. (A) GSH relies on the molecular substrate called cysteine, which is transferred via a heterodimeric cell membrane antiporter, system Xc-that is composed of SLC7A11 and SLC3A2, regulating ferroptosis by exchanging glutamate and cystine at a 1:1 ratio. (B) Ferroptosis is triggered by the peroxidation of PUFAs and accumulation of ROS, which are catalyzed by ACSL4 and LPCAT3. GPX4 can hydrolyze lipid peroxides into innocuous alcohols. (C) Free iron bound with Tf is transported into intracellular area via TfR1 in endosomes. Fe (III) is reduced to redox-active iron (FeII) by ferrireductase of STEAP3, while Fe (II) is released from endosomes into LIP through DMT1. Under the oxidative stress, Fe2+ catalyzes the generation of hydroxyl radicals by Fenton reaction, which eventually initiates ferroptosis. Ferritin is utilized to iron storage and can be degraded by NCOA4-mediated ferritinophagy. (D) GSH synthesis is a requisite for GPX4 in mediating an antioxidant impact, thereby inhibiting the iron-dependent ROS production by catalyzing lipid hydroperoxides into lipid alcohols.; Abbreviations: GPX4, glutathione peroxidase 4; PUFAs, poly-unsaturated fatty acids; NCOA4, nuclear receptor coactivator 4; GSH, glutathione; SLC7A11: solute carrier family 7 member 11; SLC3A2, solute carrier family 3 member 2; ACSL4, acyl-coA synthetase long-chain family member 4; LPCAT3. lysophosphatidylcholine acyl-transferase 3; Tf, transferrin; TfR1, transferrin receptor 1; ATF4, activating transcription factor 4; and CHOP, C/EBP homologous protein.
